Organism: Bos taurus
Type: enzyme
EC: 2.3.1.29
General function: Coenzyme transport and metabolism

Reactions:
Palmityl-CoA + L-Serine => 3-Dehydrosphinganine + Carbon dioxide
Acetyl-CoA + Glycine => L-2-Amino-3-oxobutanoic acid + Coenzyme A

Pathways:
Amino-acid degradation; Glycine from L-threonine: step 2/2; L-threonine degradation via oxydo-reductase pathway

Associated metabolites:
Glycine; Acetyl-CoA; Pyridoxal 5'-phosphate

Protein: 2-amino-3-ketobutyrate coenzyme A ligase, mitochondrial (gene GCAT, UniProt Q0P5L8, BMDBP00366)